A lipid-related gene of Arabidopsis thaliana (LIPID MAPS Proteome Database).

EC Number: 1.14.19.-
Function: Fatty acid desaturase involved in the production of chloroplast-specific phosphatidylglycerol molecular species. Catalyzes the formation of a trans double bond introduced close to the carboxyl group of palmitic acid, which is specifically esterified to the sn-2 glyceryl carbon of phosphatidylglycerol (By similarity). {ECO:0000250}.
Pathway: Lipid metabolism; fatty acid metabolism.
Similarity: Belongs to the fatty acid desaturase family. {ECO:0000305}.
Subcellular Location: Plastid, chloroplast membrane {ECO:0000250}; Multi-pass membrane protein {ECO:0000250}.
GO function: oxidoreductase activity (IEA)
GO process: fatty acid metabolic process (IEA)
GO component: chloroplast (IEA); integral component of membrane (IEA)
Domains: B-domain containing protein Kua

Together, these records describe AT1G62190, kua-ubiquitin conjugating enzyme hybrid localisation domain-containing protein (Arabidopsis thaliana).